Peptidoglycan biosynthesis in Gemmatimonas aurantiaca (strain DSM 14586 / JCM 11422 / NBRC 100505 / T-27)

Class: Cell wall biogenesis

Member: Phospho-N-acetylmuramoyl-pentapeptide-transferase, gene mraY (GAU_1425), UniProt C1A8A7, EC 2.7.8.13
  UDP-N-acetyl-alpha-D-muramoyl-L-alanyl-gamma-D-glutamyl-meso-2,6-diaminopimeloyl-D-alanyl-D-alanine + di-trans,octa-cis-undecaprenyl phosphate = di-trans,octa-cis-undecaprenyl diphospho-N-acetyl-alpha-D-muramoyl-L-alanyl-D-glutamyl-meso-2,6-diaminopimeloyl-D-alanyl-D-alanine + UMP [RHEA:28386]
  Cofactors: Mg(2+)
  Location: Cell inner membrane; Multi-pass membrane protein
  Function: Catalyzes the initial step of the lipid cycle reactions in the biosynthesis of the cell wall peptidoglycan: transfers peptidoglycan precursor phospho-MurNAc-pentapeptide from UDP-MurNAc-pentapeptide onto the lipid carrier undecaprenyl phosphate, yielding undecaprenyl-pyrophosphoryl-MurNAc-pentapeptide, known as lipid I.
  Evidence for the pathway: by sequence model
